Pathway: Porphyrin metabolism - Homo sapiens (human)
KEGG pathway hsa00860
Organism: Homo sapiens (human) (Eukaryotes > Animals > Mammals > Primates)
Class: Metabolism > Metabolism of cofactors and vitamins

Porphyrins are a group of chemical compounds with the backbone ring structure consisting of four linked pyrrole units. Metal complexes of porphyrins, as well as those of corrinoids with the one-carbon shorter ring structure, play important biological roles. They include iron-containing heme, magnesium-containing chlorophyll, nickel-containing coenzyme F430 and cobalt-containing cobamide (such as vitamin B12 coenzyme) as shown in this map.

Heme biosynthesis, animals and fungi, glycine => heme (module M00868, complete in this genome):
Step 1: Glycine => 5-Aminolevulinate. Succinyl-CoA + Glycine <=> 5-Aminolevulinate + CoA + CO2 (R00830, EC 2.3.1.37). Catalysed by 5-aminolevulinate synthase: ALAS1 (211), ALAS2 (212).
Step 2: 5-Aminolevulinate => Porphobilinogen. 2 5-Aminolevulinate <=> Porphobilinogen + 2 H2O (R00036, EC 4.2.1.24). Catalysed by porphobilinogen synthase: ALAD (210).
Step 3: Porphobilinogen => Hydroxymethylbilane. 4 Porphobilinogen + H2O <=> Hydroxymethylbilane + 4 Ammonia (R00084, EC 2.5.1.61). Catalysed by hydroxymethylbilane synthase: HMBS (3145).
Step 4: Hydroxymethylbilane => Uroporphyrinogen III. Hydroxymethylbilane <=> Uroporphyrinogen III + H2O (R03165, EC 4.2.1.75). Catalysed by uroporphyrinogen-III synthase: UROS (7390).
Step 5: Uroporphyrinogen III => Coproporphyrinogen III. Uroporphyrinogen III <=> Coproporphyrinogen III + 4 CO2 (R03197, EC 4.1.1.37). Catalysed by uroporphyrinogen decarboxylase: UROD (7389).
Step 6: Coproporphyrinogen III => Protoporphyrinogen IX. Coproporphyrinogen III + Oxygen <=> Protoporphyrinogen IX + 2 CO2 + 2 H2O (R03220, EC 1.3.3.3). Catalysed by coproporphyrinogen III oxidase: CPOX (1371).
Step 7: Protoporphyrinogen IX => Protoporphyrin. Protoporphyrinogen IX + 3 Oxygen <=> Protoporphyrin + 3 Hydrogen peroxide (R03222, EC 1.3.3.4). Catalysed by protoporphyrinogen/coproporphyrinogen III oxidase: PPOX (5498).
Step 8: Protoporphyrin => Heme. Protoporphyrin + Fe2+ <=> Heme + 2 H+ (R00310, EC 4.98.1.1). Catalysed by protoporphyrin/coproporphyrin ferrochelatase: FECH (2235).

Heme biosynthesis, bacteria, glutamyl-tRNA => coproporphyrin III => heme (module M00926, partly present):
Step 1: L-Glutamyl-tRNA(Glu) => (S)-4-Amino-5-oxopentanoate. Reaction R04109. No gene is listed for this step.
Step 2: (S)-4-Amino-5-oxopentanoate => 5-Aminolevulinate. Reaction R02272. No gene is listed for this step.
Step 3: 5-Aminolevulinate => Porphobilinogen. Reaction R00036 (ALAD), as in step 2 of module M00868.
Step 4: Porphobilinogen => Hydroxymethylbilane. Reaction R00084 (HMBS), as in step 3 of module M00868.
Step 5: Hydroxymethylbilane => Uroporphyrinogen III. Reaction R03165 (UROS), as in step 4 of module M00868.
Step 6: Uroporphyrinogen III => Coproporphyrinogen III. Reaction R03197 (UROD), as in step 5 of module M00868.
Step 7: Coproporphyrinogen III => Coproporphyrin III. Coproporphyrinogen III + 3 Oxygen <=> Coproporphyrin III + 3 Hydrogen peroxide (R04178, EC 1.3.3.15). Catalysed by protoporphyrinogen/coproporphyrinogen III oxidase: PPOX.
Step 8: Coproporphyrin III => Fe-coproporphyrin III. Fe-coproporphyrin III + 2 H+ <=> Coproporphyrin III + Fe2+ (R11329, EC 4.99.1.9). Catalysed by protoporphyrin/coproporphyrin ferrochelatase: FECH.
Step 9: Fe-coproporphyrin III => Heme. Reaction R11522. No gene is listed for this step.

Further reactions:
- L-Glutamate => L-Glutamyl-tRNA(Glu). tRNA(Glu) + L-Glutamate + ATP <=> L-Glutamyl-tRNA(Glu) + Diphosphate + AMP (R05578, EC 6.1.1.17). Catalysed by glutamyl-tRNA synthetase: EARS2 (124454); bifunctional glutamyl/prolyl-tRNA synthetase: EPRS1 (2058).
- Cob(II)yrinate a,c diamide => Adenosyl cobyrinate a,c diamide. 2 ATP + 2 Cob(II)yrinate a,c diamide + [Reduced NADPH---hemoprotein reductase] <=> 2 Triphosphate + 2 Adenosyl cobyrinate a,c diamide + [Oxidized NADPH---hemoprotein reductase] (R12184, EC 2.5.1.17). Catalysed by cob(I)alamin adenosyltransferase: MMAB (326625).
- Cob(I)yrinate a,c diamide => Adenosyl cobyrinate a,c diamide. Cob(I)yrinate a,c diamide + ATP <=> Adenosyl cobyrinate a,c diamide + Triphosphate (R05220, EC 2.5.1.17). Catalysed by cob(I)alamin adenosyltransferase: MMAB.
- Uroporphyrinogen I => Coproporphyrinogen I. Uroporphyrinogen I <=> Coproporphyrinogen I + 4 CO2 (R04972, EC 4.1.1.37). Catalysed by uroporphyrinogen decarboxylase: UROD.
- Heme <=> Biliverdin + Fe2+. Heme + 3 [Reduced NADPH---hemoprotein reductase] + 3 Oxygen <=> Biliverdin + CO + Fe2+ + 3 [Oxidized NADPH---hemoprotein reductase] + 3 H2O (R00311, EC 1.14.14.18). Catalysed by heme oxygenase 1: HMOX1 (3162), HMOX2 (3163).
- Fe2+ => Fe3+. Oxygen + 4 Fe2+ + 4 H+ <=> 4 Fe3+ + 2 H2O (R00078, EC 1.16.3.1). Catalysed by ferritin heavy chain: FTH1 (2495), FTMT (94033); ceruloplasmin: CP (1356); ferritin light chain: FTL (2512); hephaestin: HEPHL1 (341208), HEPH (9843); frataxin: FXN (2395).
- Biliverdin => Bilirubin. Bilirubin + NAD+ <=> Biliverdin + NADH + H+ (R02391, EC 1.3.1.24). Catalysed by biliverdin reductase: BLVRA (644); biliverdin reductase / flavin reductase: BLVRB (645).
- Bilirubin => Bilirubin beta-diglucuronide. 2 UDP-glucuronate + Bilirubin <=> 2 UDP + Bilirubin beta-diglucuronide (R02389, EC 2.4.1.17). Catalysed by glucuronosyltransferase: UGT2B11 (10720), UGT2A1 (10941), UGT2B28 (54490), UGT1A10 (54575), UGT1A8 (54576), UGT1A7 (54577), UGT1A6 (54578), UGT1A5 (54579), UGT1A9 (54600), UGT1A4 (54657), UGT1A1 (54658), UGT1A3 (54659), UGT2A2 (574537), UGT2B4 (7363), UGT2B7 (7364), UGT2B10 (7365), UGT2B15 (7366), UGT2B17 (7367), UGT2A3 (79799).
- Bilirubin beta-diglucuronide => D-Urobilinogen. Bilirubin beta-diglucuronide + 2 H2O + 3 Reduced acceptor <=> D-Urobilinogen + 2 D-Glucuronate + 3 Acceptor (R04979, EC 3.2.1.31). Catalysed by beta-glucuronidase: GUSB (2990).
- Biliverdin => Bilirubin. Bilirubin + NADP+ <=> Biliverdin + NADPH + H+ (R02393, EC 1.3.1.24). Catalysed by biliverdin reductase: BLVRA; biliverdin reductase / flavin reductase: BLVRB.
- Heme => Cytochrome c. Cytochrome c <=> Apocytochrome c + Heme (R02480, EC 4.4.1.17). Catalysed by cytochrome c heme-lyase: HCCS (3052).
- Heme => Heme O. Heme + H2O + trans,trans-Farnesyl diphosphate <=> Heme O + Diphosphate (R07411, EC 2.5.1.141). Catalysed by heme o synthase: COX10 (1352).
- Heme O => Heme A. Heme O + H2O + 2 Acceptor <=> Heme A + 2 Reduced acceptor (R07412, EC 1.17.99.9). Catalysed by heme a synthase: COX15 (1355).
- Cob(I)alamin => Cobamide coenzyme. ATP + Cob(I)alamin <=> Triphosphate + Cobamide coenzyme (R01492, EC 2.5.1.17). Catalysed by cob(I)alamin adenosyltransferase: MMAB.
- Cobinamide => Adenosyl cobinamide. ATP + Cobinamide <=> Triphosphate + Adenosyl cobinamide (R07268, EC 2.5.1.17). Catalysed by cob(I)alamin adenosyltransferase: MMAB.

Compounds on the reference map, across all species:
L-Glutamate; Heme; Glycine; L-Threonine; Cobamide coenzyme; 5-Aminolevulinate; Bilirubin; Biliverdin; Cytochrome c; Cob(II)alamin; Siroheme; Cob(I)alamin; Porphobilinogen; Aquacob(III)alamin; Hydroxymethylbilane; Uroporphyrinogen III; Protoporphyrinogen IX; Hemoglobin; Chlorophyllide; Protoporphyrin; Precorrin 2; Uroporphyrin III; 4,5-Dioxopentanoate; Cyanocobalamin; Protochlorophyllide; L-Glutamyl-tRNA(Glu); Transferrin[Fe(II)]2; Dimethylbenzimidazole; Transferrin[Fe(III)]2; (R)-1-Aminopropan-2-ol; Coproporphyrinogen III; Aminoimidazole ribotide; Magnesium protoporphyrin; (S)-4-Amino-5-oxopentanoate; D-1-Aminopropan-2-ol O-phosphate; Magnesium protoporphyrin monomethyl ester; N1-(5-Phospho-alpha-D-ribosyl)-5,6-dimethylbenzimidazole; Chlorophyll a; Chlorophyll b; Uroporphyrinogen I; Uroporphyrin I; Coproporphyrinogen I; Coproporphyrin I; Coproporphyrin III; Precorrin 3A; Cobyrinate; Cobinamide; alpha-Ribazole; Coenzyme F430; Sirohydrochlorin; Apoferritin; Apotransferrin; Oxyhemoglobin; Myoglobin; Cytochrome a; Catalase; Peroxidase; (3Z)-Phycocyanobilin; Bilirubin beta-diglucuronide; L-Urobilinogen; I-Urobilinogen; D-Urobilinogen; L-Urobilin; Urobilin; D-Urobilin; Pheophytin a; Bacteriopheophytin; (3Z)-Phycoerythrobilin; (3Z)-Phytochromobilin; Precorrin 6Y; Precorrin 6X; Hydrogenobyrinate; Precorrin 3B; Precorrin 4; Precorrin 8X; Precorrin 5; Hydrogenobyrinate a,c diamide; Cob(II)yrinate a,c diamide; Cob(I)yrinate a,c diamide; Adenosyl cobyrinate a,c diamide; Adenosyl cobyrinate hexaamide; Adenosyl cobinamide; Adenosyl cobinamide phosphate; Adenosine-GDP-cobinamide; Bacteriochlorophyll a; Bacteriochlorophyll b; Cobalt-sirohydrochlorin; Cobalt-precorrin 4; Cobalt-precorrin 6; Cobalt-dihydro-precorrin 6; Cobalt-precorrin 8; 15,16-Dihydrobiliverdin; 13(1)-Hydroxy-magnesium-protoporphyrin IX 13-monomethyl ester; 13(1)-Oxo-magnesium-protoporphyrin IX 13-monomethyl ester; Divinylprotochlorophyllide; Divinyl chlorophyllide a; Divinylchlorophyll a; Zn-Bacteriochlorophyll a; L-Threonine O-3-phosphate; Fe2+; Fe3+; Heme A; Heme O; Cobalt-precorrin 5A; Cobalt-precorrin 5B; Cobalt-precorrin 7; 7(1)-Hydroxychlorophyllide a; Chlorophyllide b; Cobalt-factor III; Pheophorbide a; Red chlorophyll catabolite; Pyropheophorbide a; Primary fluorescent chlorophyll catabolite; 7(1)-Hydroxychlorophyll a; 3-Vinylbacteriochlorophyllide a; 3-Hydroxyethylbacteriochlorophyllide a; 3-Hydroxyethylchlorophyllide a; Bacteriochlorophyllide a; Bacteriochlorophyllide b; 8-Ethyl-12-methyl-3-vinylbacteriochlorophyllide d; Bacteriochlorophyllide d; Bacteriochlorophyllide c; Bacteriochlorophyll d; Bacteriochlorophyll c; Ferritin; 5-Oxo-delta-bilirubin; Geranylgeranyl bacteriochlorophyllide a; Fe-coproporphyrin III; 8,12-Diethyl-3-vinylbacteriochlorophyllide d; 12-Ethyl-8-propyl-3-vinylbacteriochlorophyllide d; 12-Ethyl-8-isobutyl-3-vinylbacteriochlorophyllide d; 8-Ethyl-12-methylbacteriochlorophyllide d; 8,12-Diethylbacteriochlorophyllide d; 12-Ethyl-8-propylbacteriochlorophyllide d; 12-Ethyl-8-isobutylbacteriochlorophyllide d; Geranylgeranyl bacteriochlorophyllide b; Nickel-sirohydrochlorin; Nickel-sirohydrochlorin a,c-diamide; 15,17(3)-Seco-F430-17(3)-acid; Bacteriochlorophyllide e; Biliverdin-IX-delta; Biliverdin-IX-beta; 5-Hydroxybenzimidazole; 12,18-Didecarboxysiroheme; Dihydro-heme d1; Heme d1; 5-Methoxybenzimidazole; 5-Methoxy-6-methylbenzimidazole

Modules complete in this genome:
- Heme biosynthesis, animals and fungi, glycine => heme (M00868)

Network elements:
- Heme biosynthesis (N00601): Gly -- ALAS1/2 >> ALAD >> HMBS >> UROS >> UROD >> CPOX >> PPOX >> FECH -> Heme

Drugs:
- Stannsoporfin (USAN/INN); Hemin (JAN); Givosiran (USAN/INN); Givosiran sodium (JAN)

Related pathways:
- Purine metabolism; Alanine, aspartate and glutamate metabolism; Glycine, serine and threonine metabolism; Riboflavin metabolism

References:
- Woodcock SC et al. Effect of mutations in the transmethylase and dehydrogenase/chelatase domains of sirohaem synthase (CysG) on sirohaem and cobalamin biosynthesis. Biochem J 330:121-9 (1998) PMID:9461500
- Johansson P and Hederstedt L. Organization of genes for tetrapyrrole biosynthesis in gram--positive bacteria. Microbiology 145 ( Pt 3):529-38 (1999) doi:10.1099/13500872-145-3-529
- Maggio-Hall LA and Escalante-Semerena JC. In vitro synthesis of the nucleotide loop of cobalamin by Salmonella typhimurium enzymes. Proc Natl Acad Sci U S A 96:11798-803 (1999) doi:10.1073/pnas.96.21.11798
- Roper JM et al. The enigma of cobalamin (Vitamin B12) biosynthesis in Porphyromonas gingivalis. Identification and characterization of a functional corrin pathway. J Biol Chem 275:40316-23 (2000) doi:10.1074/jbc.M007146200
- Scott AI and Roessner CA. Biosynthesis of cobalamin (vitamin B(12)). Biochem Soc Trans 30:613-20 (2002) doi:10.1042/bst0300613
- Warren MJ et al. The biosynthesis of adenosylcobalamin (vitamin B12). Nat Prod Rep 19:390-412 (2002) doi:10.1039/b108967f
- Roessner CA et al. Isolation and characterization of 14 additional genes specifying the anaerobic biosynthesis of cobalamin (vitamin B12) in Propionibacterium freudenreichii (P. shermanii). Microbiology 148:1845-53 (2002) doi:10.1099/00221287-148-6-1845
- Frankenberg N et al. Functional genomic analysis of the HY2 family of ferredoxin-dependent bilin reductases from oxygenic photosynthetic organisms. Plant Cell 13:965-78 (2001) doi:10.1105/tpc.13.4.965
- Chew AG and Bryant DA. Chlorophyll biosynthesis in bacteria: the origins of structural and functional diversity. Annu Rev Microbiol 61:113-29 (2007) doi:10.1146/annurev.micro.61.080706.093242
- Frigaard NU et al. Chlorobium tepidum: insights into the structure, physiology, and metabolism of a green sulfur bacterium derived from the complete genome sequence. Photosynth Res 78:93-117 (2003) doi:10.1023/B:PRES.0000004310.96189.b4
- Deery E et al. An enzyme-trap approach allows isolation of intermediates in cobalamin biosynthesis. Nat Chem Biol 8:933-40 (2012) doi:10.1038/nchembio.1086
- Moore SJ et al. Elucidation of the anaerobic pathway for the corrin component of cobalamin (vitamin B12). Proc Natl Acad Sci U S A 110:14906-11 (2013) doi:10.1073/pnas.1308098110
